TLR1: innate immunity interactions
Curated in InnateDB. Organism: Homo sapiens.

- Complex of 3 interactors (physical association). anti tag coimmunoprecipitation, epithelial cell, embryonic kidney cell line, PMID 20348427
- TLR1 interacts with BCL6 (transcriptional regulation; TLR1 dna). chromatin immunoprecipitation assay, B cell, ascites, PMID 19965633
- TLR1 interacts with MYD88 (physical association). two hybrid, PMID 19717524; affinity chromatography technology, epithelial cell, embryonic kidney cell line, PMID 19717524; pull down, PMID 22673208
- TLR1 interacts with TIRAP (physical association). affinity chromatography technology, epithelial cell, embryonic kidney cell line, PMID 19717524; pull down, PMID 22673208
- TLR1 physically interacts with DHX36 (physical interaction). two hybrid, PMID 16482509
- TLR1 physically interacts with ECHS1 (physical interaction). two hybrid, PMID 16482509
- TLR1 physically interacts with FLNA (physical interaction). two hybrid, PMID 16482509
- TLR1 physically interacts with HSP90B1 (physical interaction). anti tag coimmunoprecipitation, B cell, PMID 11584270
- TLR1 physically interacts with HSPD1 (physical interaction). two hybrid, PMID 16482509
- TLR1 physically interacts with TLR2 (physical interaction). anti tag coimmunoprecipitation, PMID 12077222; anti tag coimmunoprecipitation, kidney cell line, PMID 16848791
- TLR1 physically interacts with TLR4 (physical interaction). anti tag coimmunoprecipitation, kidney cell line, PMID 11932926
- TLR10 physically interacts with TLR1 (physical interaction). anti tag coimmunoprecipitation, kidney cell line, PMID 15728506
- TLR2 interacts with TLR1 (physical association). affinity chromatography technology, PMID 12077222; pull down, PMID 22673208
- TRAP1 physically interacts with TLR1 (physical interaction). two hybrid, PMID 16482509